EC 3.2.1.25: beta-mannosidase (BRENDA) (part 3 of 4)
Reaction: hydrolysis of terminal, non-reducing beta-D-mannose residues in beta-D-mannosides

Protein in Cellulomonas fimi: studied in [Stoll 1999, Stoll 2000]
Substrates and products in Cellulomonas fimi: no hydrolysis of p-nitrophenyl derivatives of alpha-mannose, beta-N-acetylglucosamine, beta-glucose, beta-xylose, beta-cellobiose or beta-gentiobiose [Stoll 1999]; p-nitrophenyl-beta-galactoside + H2O -> p-nitrophenol + beta-D-galactopyranose (low activity) [Stoll 1999]; p-nitrophenyl-beta-mannoside + H2O -> p-nitrophenol + beta-D-mannopyranose [Stoll 1999]; Glu519 is the catalytic nucleophile in beta-mannosidase 2A [Stoll 2000]
Inhibitors (-) in Cellulomonas fimi: p-nitrophenyl-beta-mannoside (above 0.4 mM) [Stoll 1999]; 2-deoxy-2-fluoro-beta-D-mannosyl fluoride (time-dependent inactivation through accumulation of a covalent 2-deoxy-2-fluoro-alpha-D-mannosyl-beta-mannosidase 2A enzyme intermediate) [Stoll 2000]
Ki in Cellulomonas fimi: 0.41 mM for 2-deoxy-2-fluoro-beta-D-mannosyl fluoride [Stoll 2000]
KM in Cellulomonas fimi: as the enzyme is inhibited by the substrate p-nitrophenyl-beta-mannoside at concentrations above 0.4 mM, the KM-value of 0.3 mM is only an estimate [Stoll 1999]
kcat in Cellulomonas fimi: as the enzyme is inhibited by the substrate p-nitrophenyl-beta-mannoside at concentrations above 0.4 mM, the turnover number of 167 per s is only an estimate [Stoll 1999]
Localisation in Cellulomonas fimi: intracellular [Stoll 1999]
Molecular weight in Cellulomonas fimi: 130000 Da (gel filtration) [Stoll 1999]
pH optimum in Cellulomonas fimi: 7 [Stoll 1999]
Temperature optimum in Cellulomonas fimi: 55 °C [Stoll 1999]
Thermal stability in Cellulomonas fimi: 37 °C (half-life: 27 h) [Stoll 1999]; 55 °C (unstable at) [Stoll 1999]
Cloning in Cellulomonas fimi: man2A gene is subcloned into the expression vector pET28A(+), yielding the plasmid pET28Man. The protein encoded by this plasmid carries a C-terminal His6 tag for purification, expression in Escherichia coli BL21 [Stoll 1999]
Names used in Cellulomonas fimi: beta-mannosidase 2A [Stoll 1999]; Man2A [Stoll 1999]

Protein in Phlebia radiata: studied in [Prendecka 2007]
Substrates and products in Phlebia radiata: p-nitrophenyl-beta-D-mannoside + H2O -> p-nitrophenol + alpha-D-mannose [Prendecka 2007]
KM in Phlebia radiata: 0.29 mM for p-nitrophenyl-beta-D-mannoside (isozyme GM-1) [Prendecka 2007]; 0.34 mM for p-nitrophenyl-beta-D-mannoside (isozyme OT-1) [Prendecka 2007]; 1.78 mM for p-nitrophenyl-beta-D-mannoside (isozyme GM-2) [Prendecka 2007]
Specific activity in Phlebia radiata: 30.7 µmol/min/mg (supernatant) [Prendecka 2007]; 3732 µmol/min/mg (after 121.55fold purification) [Prendecka 2007]
Molecular weight in Phlebia radiata: 89500 Da (isozyme GM-2, SDS-PAGE) [Prendecka 2007]; 100300 Da (isozyme OT-1, SDS-PAGE) [Prendecka 2007]; 104600 Da (isozyme GM-1, SDS-PAGE) [Prendecka 2007]
pH optimum in Phlebia radiata: 5.5 [Prendecka 2007]
Temperature optimum in Phlebia radiata: 50 °C [Prendecka 2007]
pI in Phlebia radiata: 3.8 (isozyme GM-2, isoelectric focusing) [Prendecka 2007]; 4.65 (isozyme OT-1, isoelectric focusing) [Prendecka 2007]; 4.8 (isozyme GM-1, isoelectric focusing) [Prendecka 2007]
Purification in Phlebia radiata: Q-Sepharose column chromatography, SP-Sepharose column chromatography, and chromatofocusing on Polybuffer Exchanger PBE-94 [Prendecka 2007]
Names used in Phlebia radiata: GM-1 (isozyme) [Prendecka 2007]; GM-2 (isozyme) [Prendecka 2007]; OT-1 (isozyme) [Prendecka 2007]

Protein in Gallus gallus: studied in [Sukeno 1972, Droba 2005]
Substrates and products in Gallus gallus: Asn-(GlcNAc)2(Man) + H2O -> ? [Sukeno 1972]; p-nitrophenyl-beta-D-mannoside + H2O -> p-nitrophenol + alpha-D-mannose [Sukeno 1972]
Inhibitors (-) in Gallus gallus: guanidine hydrochloride (0.6 M, 30% inhibition) [Sukeno 1972]; Hg2+ (0.05 mM, 50% inhibition) [Sukeno 1972]; p-nitrophenyl-alpha-D-mannopyranoside (hydrolysis of p-nitrophenyl-beta-D-mannoside) [Sukeno 1972]; PCMB [Sukeno 1972]
Ki in Gallus gallus: 0.05 mM for Hg2+ [Sukeno 1972]
KM in Gallus gallus: 2.9 mM for p-nitrophenyl-beta-D-mannoside [Sukeno 1972]; 16.9 mM for Asn-(GlcNAc)2(Man) [Sukeno 1972]
Specific activity in Gallus gallus: 20.6 µmol/min/mg [Sukeno 1972]
Source tissue in Gallus gallus: oviduct [Sukeno 1972]; egg (albumen) [Droba 2005]; oviduct (magnum region) [Droba 2005]
Molecular weight in Gallus gallus: 10000 Da (gel filtration) [Sukeno 1972]
pI in Gallus gallus: 5.77 (chromatofocusing, enzyme from magnum region of oviduct and egg albumen, a second enzyme form of pI 6.3 exists in egg albumen, a second form of pI 6.37 exists in magnum region of hen oviduct) [Droba 2005]; 6.3 (chromatofocusing) [Droba 2005]
Names used in Gallus gallus: beta-MAN [Droba 2005]

Protein in Lactuca sativa: L. cv. Grand Rapids [Ouellette 1986]
Substrates and products in Lactuca sativa: p-nitrophenyl-beta-D-mannoside + H2O -> p-nitrophenol + alpha-D-mannose (p-nitrophenyl-beta-D-mannopyranoside) [Ouellette 1986]
Activators (+) in Lactuca sativa: 2-mercaptoethanol (0.05%, stabilizes) [Ouellette 1986]
Inhibitors (-) in Lactuca sativa: 2-amino-2-deoxy-D-mannose [Ouellette 1986]; Cu2+ [Ouellette 1986]; D-mannono-1,4-lactone [Ouellette 1986]; Hg2+ [Ouellette 1986]; Pb2+ [Ouellette 1986]; PMSF [Ouellette 1986]
KM in Lactuca sativa: 0.3 mM for p-nitrophenyl-beta-D-mannopyranoside [Ouellette 1986]
Source tissue in Lactuca sativa: seed (cotyledons, in association with a cellulosic cell-wall fraction) [Ouellette 1986]
pH optimum in Lactuca sativa: 5.4 [Ouellette 1986]
Temperature optimum in Lactuca sativa: 50 °C [Ouellette 1986]
pH stability in Lactuca sativa: 4.5-7 (stable) [Ouellette 1986]; 6-10 (unstable below pH 6.0 and above pH 10.0) [Ouellette 1986]
Thermal stability in Lactuca sativa: 30 °C (stable up to) [Ouellette 1986]; 40 °C (15 min, stable up to) [Ouellette 1986]

Protein in Solanum lycopersicum: Mill cv. Glamour [Mo 2003]; Mill. [Mo 2002]
Natural substrates and products in Solanum lycopersicum: beta-mannosidase and endo-beta-mannanase are involved in the mobilization of the mannan-containing cell walls of the tomato seed endosperm. A lack of coordination of the activities of these two enzymes within individuals of a population [Mo 2003]; coincidental and substantial increase in activity of both beta-mannosidase and beta-mannanase after 48 h, following germination, suggests the cooperation of both enzymes in the degradation of endosperm cell wall galactomannan [Mo 2002]
Substrates and products in Solanum lycopersicum: p-nitrophenyl beta-D-mannopyranoside + H2O -> p-nitrophenol + beta-D-mannose [Mo 2003]; p-nitrophenyl beta-D-mannopyranoside + H2O -> p-nitrophenol + beta-D-mannopyranose [Mo 2002]
KM in Solanum lycopersicum: 0.55 mM for p-nitrophenyl beta-D-mannopyranoside [Mo 2002]
Specific activity in Solanum lycopersicum: 0.307 µmol/min/mg [Mo 2002]
Localisation in Solanum lycopersicum: cell wall (ionically associated with a matrix fraction, most likely the cell wall) [Mo 2002]
Source tissue in Solanum lycopersicum: seed (activity increases in the micropylar and lateral endosperm during and following germination) [Mo 2003]; seed (increase in activity following germination) [Mo 2002]
Subunits in Solanum lycopersicum: x * 56000, SDS-PAGE [Mo 2002]
Molecular weight in Solanum lycopersicum: 56000 Da (x * 56000, SDS-PAGE) [Mo 2002]
pH optimum in Solanum lycopersicum: 5 [Mo 2002]
Temperature optimum in Solanum lycopersicum: 40 °C [Mo 2002]
Temperature range in Solanum lycopersicum: 40-55 °C (40°C: optimum, at optimal pH active up to 55°C) [Mo 2002]
Storage in Solanum lycopersicum: -80°C, pH 5.0, chromatofocusing elution buffer, loss of activity within 1 month [Mo 2002]

Protein in Trifolium repens: studied in [Leipprandt 1996]
Specific activity in Trifolium repens: 32.86 µmol/min/mg (beta-mannanase II) [Leipprandt 1996]; 45.61 µmol/min/mg (beta-mannanase I) [Leipprandt 1996]
Source tissue in Trifolium repens: seed (germinated) [Leipprandt 1996]
Subunits in Trifolium repens: monomer (1 * 38000, beta-mannanase II, SDS-PAGE) [Leipprandt 1996]; monomer (1 * 43000, beta-mannanase I, SDS-PAGE) [Leipprandt 1996]
Molecular weight in Trifolium repens: 38000 Da (beta-mannanase II, disc gel electrophoresis) [Leipprandt 1996]; 43000 Da (beta-mannanase I, disc gel electrophoresis) [Leipprandt 1996]
pH optimum in Trifolium repens: 5.1-5.6 [Leipprandt 1996]
Thermal stability in Trifolium repens: 37 °C (60 min, beta-mannanase I and II, stable) [Leipprandt 1996]; 60 °C (complete inactivation of beta-mannanase I after 60 min, complete inactivation of beta-mannanase II after 40 min) [Leipprandt 1996]
Stability in Trifolium repens: Stable to freeze-drying [Leipprandt 1996]; stable to freezing, -20°C, and thawing [Leipprandt 1996]
Storage in Trifolium repens: -20°C, freeze-dried enzyme, stable [Leipprandt 1996]
Purification in Trifolium repens: beta-mannanase I and II [Leipprandt 1996]

Protein in Aspergillus awamori: studied in [Kurakake 2001]
Substrates and products in Aspergillus awamori: 4-O-beta-D-mannopyranosyl-D-mannopyranose + 1-propanol -> ? (transglycosylation reaction, 50% transfer ratio) [Kurakake 2001]; 4-O-beta-D-mannopyranosyl-D-mannopyranose + D-fructose -> ? (transglycosylation reaction, 72.3% transfer ratio) [Kurakake 2001]; 4-O-beta-D-mannopyranosyl-D-mannopyranose + D-galactose -> ? (transglycosylation reaction, 14.2% transfer ratio) [Kurakake 2001]; 4-O-beta-D-mannopyranosyl-D-mannopyranose + D-xylose -> ? (transglycosylation reaction, 18.4% transfer ratio) [Kurakake 2001]; 4-O-beta-D-mannopyranosyl-D-mannopyranose + ethanol -> ? (transglycosylation reaction, 41.1% transfer ratio) [Kurakake 2001]; 4-O-beta-D-mannopyranosyl-D-mannopyranose + L-arabinose -> ? (transglycosylation reaction, 6.4% transfer ratio) [Kurakake 2001]; 4-O-beta-D-mannopyranosyl-D-mannopyranose + methanol -> ? (transglycosylation reaction, 42.6% transfer ratio) [Kurakake 2001]; 4-O-beta-D-mannopyranosyl-D-mannopyranose + N-acetyl-D-glucosamine -> ? (transglycosylation reaction, 1.4% transfer ratio) [Kurakake 2001]; mannobiose + glucose + D-glucose -> ? (transglycosylation reaction, 40.1% transfer ratio) [Kurakake 2001]
Source tissue in Aspergillus awamori: cell culture (solid culture, with coffee waste and wheat bran) [Kurakake 2001]
pH optimum in Aspergillus awamori: 5 [Kurakake 2001]
Temperature optimum in Aspergillus awamori: 60-70 °C [Kurakake 2001]
Thermal stability in Aspergillus awamori: 60 °C (pH 5, 30 min, relatively stable below) [Kurakake 2001]
Purification in Aspergillus awamori: partial [Kurakake 2001]

Protein in Thermothielavioides terrestris: studied in [Araujo 1990b]
Substrates and products in Thermothielavioides terrestris: 4-nitrophenyl beta-D-mannopyranoside + H2O -> 4-nitrophenol + D-mannose [Araujo 1990b]; locust bean gum + H2O -> ? [Araujo 1990b]
Specific activity in Thermothielavioides terrestris: 4.17 µmol/min/mg (isoform M4, pH 5.6, 50°C) [Araujo 1990b]; 28.2 µmol/min/mg (isoform M1, pH 5.6, 50°C) [Araujo 1990b]; 38.7 µmol/min/mg (isoform M2, pH 5.6, 50°C) [Araujo 1990b]; 52.8 µmol/min/mg (isoform M3, pH 5.6, 50°C) [Araujo 1990b]
Expression in Thermothielavioides terrestris: up-regulated (expression upon culture on complex media containing locust bean gum) [Araujo 1990b]
Localisation in Thermothielavioides terrestris: extracellular [Araujo 1990b]
Source tissue in Thermothielavioides terrestris: culture fluid [Araujo 1990b]
Post-translational modification in Thermothielavioides terrestris: glycoprotein (isoform M1, 18% carbohydrate content, isoform M2, 12% carbohydrate content, isoform M3, 6% carbohydrate content, isoform M4, 37% carbohydrate content) [Araujo 1990b]
Subunits in Thermothielavioides terrestris: x * 52000, isoform M1, x * 30000, isoform M2, x * 55000, isoform M3, x * 89000, isoform M4, SDS-PAGE [Araujo 1990b]
pH optimum in Thermothielavioides terrestris: 4.5-5.5 [Araujo 1990b]
Thermal stability in Thermothielavioides terrestris: 50 °C (isoforms M1-M4, 3 h, no loss of activity) [Araujo 1990b]; 60 °C (isoform M4, 3 h, no loss of activity) [Araujo 1990b]

Protein in Turbo cornutus: studied in [Muramatsu 1967, Takegawa 1989]
Substrates and products in Turbo cornutus: phenyl beta-D-mannoside + H2O -> ? [Muramatsu 1967]; Manbeta1-2Man + H2O -> D-mannose [Takegawa 1989]; Manbeta1-4Man + H2O -> D-mannose [Takegawa 1989]
Inhibitors (-) in Turbo cornutus: Cu2+ (0.2 mM, 76% inhibition) [Muramatsu 1967]; monoiodoacetate [Muramatsu 1967]; Zn2+ (0.1 mM, 35% inhibition) [Muramatsu 1967]
KM in Turbo cornutus: 7.1 mM for phenyl beta-D-mannoside [Muramatsu 1967]
Source tissue in Turbo cornutus: liver [Muramatsu 1967]
pH optimum in Turbo cornutus: 4 [Muramatsu 1967]
pH range in Turbo cornutus: 3.2-5.2 (pH 3.2: about 70% of maximal activity, pH 5.2: about 80% of maximal activity) [Muramatsu 1967]
Storage in Turbo cornutus: -20°C, stable for 2 or 3 months [Muramatsu 1967]
Application in Turbo cornutus: analysis (application in carbohydrate research) [Muramatsu 1967]

Protein in Medicago sativa: subsp. sativa [McCleary 1975]
Substrates and products in Medicago sativa: beta-D-mannotriitol + H2O -> ? [McCleary 1975]; mannotriitol + H2O -> ? [McCleary 1975]; p-nitrophenyl-beta-D-mannoside + H2O -> p-nitrophenol + alpha-D-mannose [McCleary 1975]
Inhibitors (-) in Medicago sativa: Hg2+ [McCleary 1975]
KM in Medicago sativa: 0.29 mM for p-nitrophenyl-beta-D-mannoside (enzyme from cotyledons) [McCleary 1975]; 0.83 mM for p-nitrophenyl-beta-D-mannoside (enzyme from endosperm) [McCleary 1975]; 1.2 mM for mannotriitol (enzyme from endosperm) [McCleary 1975]; 10 mM for mannotriitol (enzyme from cotyledons) [McCleary 1975]
Source tissue in Medicago sativa: cotyledon (enzyme form A) [McCleary 1975]; endosperm (enzyme form B) [McCleary 1975]
Molecular weight in Medicago sativa: 54000 Da (enzyme from cotyledons, gel filtration) [McCleary 1975]; 100000 Da (enzyme from endosperm, gel filtration) [McCleary 1975]

Protein in Thermoascus aurantiacus: studied in [Gomes 2007]
Substrates and products in Thermoascus aurantiacus: 4-nitrophenyl beta-D-mannopyranoside + methyl alpha-D-mannopyranoside -> 4-nitrophenyl alpha-D-mannopyranoside + methyl beta-D-mannopyranoside (the enzyme shows low transglycosylation activity at 50°C and pH 5.0) [Gomes 2007]; p-nitrophenyl-beta-D-mannoside + H2O -> p-nitrophenol + alpha-D-mannose [Gomes 2007]
KM in Thermoascus aurantiacus: 1.1 mM for p-nitrophenyl-beta-D-mannoside (in sodium citrate buffer (100 mM, pH 3)) [Gomes 2007]
Specific activity in Thermoascus aurantiacus: 0.3 µmol/min/mg (culture filtrate) [Gomes 2007]; 3.66 µmol/min/mg (after 11.4fold puification) [Gomes 2007]
Molecular weight in Thermoascus aurantiacus: 99900 Da (SDS-PAGE) [Gomes 2007]
pH optimum in Thermoascus aurantiacus: 2.5-3 [Gomes 2007]
Temperature optimum in Thermoascus aurantiacus: 76 °C [Gomes 2007]
pI in Thermoascus aurantiacus: 4.8 (isoelectric focusing) [Gomes 2007]
pH stability in Thermoascus aurantiacus: 5.9 (exhibits highest pH stability at pH 5.9 after 5 h incubation at 50°C) [Gomes 2007]
Thermal stability in Thermoascus aurantiacus: 76 °C (half-life of 10 min at 76°C) [Gomes 2007]
Purification in Thermoascus aurantiacus: Mono S HR 5/5 column chromatography and Superdex 200 gel filtration [Gomes 2007]

Protein in Lissachatina fulica: studied in [Takegawa 1989, Sugahara 1972]
Substrates and products in Lissachatina fulica: Manbeta1-2Man + H2O -> D-mannose [Takegawa 1989]; alpha-Man-(1-4)-beta-Man-(1-4)-Man + H2O -> ? [Sugahara 1972]; phenyl beta-D-mannoside + H2O -> ? [Sugahara 1972]
KM in Lissachatina fulica: 6.5 mM for phenyl beta-D-mannoside [Sugahara 1972]
Specific activity in Lissachatina fulica: 4.37 µmol/min/mg [Sugahara 1972]
Source tissue in Lissachatina fulica: viscus [Sugahara 1972]
pH optimum in Lissachatina fulica: 4.5 [Sugahara 1972]
pH stability in Lissachatina fulica: 4.5 (55°C, 5 min, 40% loss of activity, at pH-values lower than pH 4.5, 80% loss of activity) [Sugahara 1972]; 5-7 (55°C, 5 min, pH 5-7, 10-20% loss of activity) [Sugahara 1972]
Thermal stability in Lissachatina fulica: 55 °C (5 min, pH 5-7, 10-20% loss of activity) [Sugahara 1972]
Storage in Lissachatina fulica: -20°C, stable [Sugahara 1972]

Protein in Rattus norvegicus: studied in [LaBadie 1973, McCarter 1994]
Substrates and products in Rattus norvegicus: beta-D-Man-(1-4)-beta-D-Man-(1-4)-D-Man + H2O -> ? [LaBadie 1973]; extensively hydrolyzes the carbohydrate portion of glycopeptides obtained from ovalbumin [LaBadie 1973]
Inhibitors (-) in Rattus norvegicus: Ag+ (AgNO3) [LaBadie 1973]; Hg2+ (HgCl2) [LaBadie 1973]; 2-deoxy-2-fluoro-beta-glycosyl fluorides in vivo inhibition [McCarter 1994]
Localisation in Rattus norvegicus: lysosome [LaBadie 1973]
Source tissue in Rattus norvegicus: liver [LaBadie 1973]
pH stability in Rattus norvegicus: 10 (4°C, 1 h, little loss of activity) [LaBadie 1973]
Thermal stability in Rattus norvegicus: 65 °C (1 h, 30-40% loss of activity) [LaBadie 1973]
Stability in Rattus norvegicus: stable to dialysis between pH 4.5 and pH 7.5 with or without zinc in the medium [LaBadie 1973]

Protein in Athelia rolfsii: studied in [Gubitz 1996]
Substrates and products in Athelia rolfsii: mannan + H2O -> mannose + ? (glucomannans and galactomannans are completely hydrolyzed) [Gubitz 1996]
Subunits in Athelia rolfsii: x * 57500, SDS-PAGE [Gubitz 1996]
Molecular weight in Athelia rolfsii: 57500 Da (x * 57500, SDS-PAGE) [Gubitz 1996]
pH optimum in Athelia rolfsii: 2.5 [Gubitz 1996]
Temperature optimum in Athelia rolfsii: 55 °C [Gubitz 1996]
pH stability in Athelia rolfsii: 4.5 (most stable at) [Gubitz 1996]
Thermal stability in Athelia rolfsii: 50 °C (pH 4.5, half-life: 710 min) [Gubitz 1996]; 65 °C (1 h, pH 4.5, about 50% loss of activity) [Gubitz 1996]

Protein in Aplysia fasciata: studied in [Andreotti 2005]
Substrates and products in Aplysia fasciata: p-nitrophenyl-beta-D-mannopyranoside + H2O -> p-nitrophenol + alpha-D-mannose (self-transfer of the mannosyl group is observed, and a 10-15% yield of a beta1,4-disaccharide is obtained) [Andreotti 2005]
KM in Aplysia fasciata: 2.4 mM for p-nitrophenyl-beta-D-mannoside [Andreotti 2005]
Source tissue in Aplysia fasciata: visceral mass [Andreotti 2005]
Subunits in Aplysia fasciata: dimer (2 * 130000) [Andreotti 2005]
Molecular weight in Aplysia fasciata: 130000 Da (2 * 130000) [Andreotti 2005]
pH optimum in Aplysia fasciata: 4.5 [Andreotti 2005]
Temperature optimum in Aplysia fasciata: 45 °C [Andreotti 2005]
Names used in Aplysia fasciata: beta-D-mannosidase [Andreotti 2005]

Protein in Aspergillus sulphureus: studied in [Chen 2008]
Substrates and products in Aspergillus sulphureus: locust bean gum + H2O -> ? [Chen 2008]
Specific activity in Aspergillus sulphureus: 208 µmol/min/mg (50°C, pH 2.4) [Chen 2008]
Variants in Aspergillus sulphureus: E206G (complete loss of activity) [Chen 2008]; E314G (complete loss of activity) [Chen 2008]
pH optimum in Aspergillus sulphureus: 2.4 [Chen 2008]
Temperature optimum in Aspergillus sulphureus: 50 °C [Chen 2008]
Temperature range in Aspergillus sulphureus: 60 °C (30 min, complete loss of activity) [Chen 2008]
Cloning in Aspergillus sulphureus: expression in Escherichia coli [Chen 2008]

Protein in Ceratonia siliqua: studied in [McCleary 1975]
Substrates and products in Ceratonia siliqua: p-nitrophenyl-beta-D-mannoside + H2O -> p-nitrophenol + alpha-D-mannose [McCleary 1975]
KM in Ceratonia siliqua: 0.29 mM for p-nitrophenyl-beta-D-mannoside (enzyme from endosperm) [McCleary 1975]; 0.29 mM for p-nitrophenyl-beta-D-mannoside (enzyme from cotyledons) [McCleary 1975]
Source tissue in Ceratonia siliqua: cotyledon (enzyme form A) [McCleary 1975]; endosperm (enzyme form B) [McCleary 1975]
Molecular weight in Ceratonia siliqua: 54000 Da (enzyme from cotyledons, gel filtration) [McCleary 1975]; 100000 Da (enzyme from endosperm, gel filtration) [McCleary 1975]

Protein in Cutaneotrichosporon cutaneum: JCM 2947 [Oda 1996]
Substrates and products in Cutaneotrichosporon cutaneum: p-nitrophenyl-beta-D-mannoside + H2O -> p-nitrophenol + alpha-D-mannose (p-nitrophenyl-beta-D-mannopyranoside) [Oda 1996]
Specific activity in Cutaneotrichosporon cutaneum: 27 µmol/min/mg [Oda 1996]
Source tissue in Cutaneotrichosporon cutaneum: culture medium [Oda 1996]
Subunits in Cutaneotrichosporon cutaneum: x * 114000, SDS-PAGE [Oda 1996]
Molecular weight in Cutaneotrichosporon cutaneum: 114000 Da (x * 114000, SDS-PAGE) [Oda 1996]; 193000 Da (gel filtration) [Oda 1996]
pH optimum in Cutaneotrichosporon cutaneum: 6.5 (at 40°C) [Oda 1996]

Protein in Phlebotomus papatasi: desert and oasis flies studied, male and female, Neot Hakikar (oasis), Jordan Valley spring (wet), Kfar Adumim starved (arid), Jordan Valley autumn (arid) [Jacobson 2007]
Substrates and products in Phlebotomus papatasi: 4-nitrophenyl beta-D-mannopyranoside + H2O -> 4-nitrophenol + beta-D-mannopyranose (activity measured in whole fly homogenates, substrate concentration of 6 mM in citrate buffer) [Jacobson 2007]
Inhibitors (-) in Phlebotomus papatasi: mannose (relative inhibition of 20%, three concentrations of 10, 50, and 100 mM tested) [Jacobson 2007]
Specific activity in Phlebotomus papatasi: assay described, enzyme activity measured in homogenates of 10 to 15 male and female flies before and after sucrose meals, monitoring by spectroscopy, values of relative activity shown, reduced activity after feeding with sucrose observed [Jacobson 2007]
Source tissue in Phlebotomus papatasi: whole body (whole fly homogenates) [Jacobson 2007]
pH optimum in Phlebotomus papatasi: 5.7 (assay at, pH-optimum estimated for) [Jacobson 2007]
Application in Phlebotomus papatasi: analysis (comparison of glycolytic and chitinolytic enzyme activities between desert and oasis flies of Phlebotomus papatasi to evaluate potential differences in susceptibility to infection with Leishmania major) [Jacobson 2007]
Names used in Phlebotomus papatasi: beta-mannosidase [Jacobson 2007]

Protein in Mus musculus: studied in [Bartholomew 1973]
Source tissue in Mus musculus: brain [Bartholomew 1973]; kidney [Bartholomew 1973]; liver [Bartholomew 1973]; lung [Bartholomew 1973]; muscle [Bartholomew 1973]; spleen [Bartholomew 1973]

Protein in Aspergillus aculeatus: studied in [Kanamasa 2007]
Substrates and products in Aspergillus aculeatus: p-nitrophenyl-beta-D-mannoside + H2O -> p-nitrophenol + alpha-D-mannose [Kanamasa 2007]
Post-translational modification in Aspergillus aculeatus: glycoprotein [Kanamasa 2007]
Molecular weight in Aspergillus aculeatus: 104200 Da (calculated from amino acid sequence) [Kanamasa 2007]; 130000 Da (SDS-PAGE) [Kanamasa 2007]
Cloning in Aspergillus aculeatus: expressed in Aspergillus aculeatus strain PyrG [Kanamasa 2007]
Names used in Aspergillus aculeatus: ManB [Kanamasa 2007]

Protein in Bacillus sp. (in: Bacteria) AM-001: AM-001 [Akino 1988]
Substrates and products in Bacillus sp. (in: Bacteria) AM-001: 4-O-beta-D-mannopyranosyl-D-mannopyranose + H2O -> D-mannopyranose [Akino 1988]; mannopentaose + H2O -> ? [Akino 1988]; mannotetraose + H2O -> ? [Akino 1988]; mannotriose + H2O -> ? [Akino 1988]; p-nitrophenyl-beta-D-mannoside + H2O -> p-nitrophenol + alpha-D-mannose (p-nitrophenyl-beta-D-mannopyranoside) [Akino 1988]

Protein in Bos taurus: studied in [Sopher 1993, Chen 1995]
Natural substrates and products in Bos taurus: deficiency of lysosomal beta-mannosidase activity results in a severe neurodegenerative disease in goats and cattle and a relatively milder phenotype in humans [Chen 1995]
Source tissue in Bos taurus: kidney [Sopher 1993]
Post-translational modification in Bos taurus: glycoprotein (N-linked carbohydrate) [Sopher 1993]
Subunits in Bos taurus: peptides of 100000 Da and 110000 Da and a minor peptide of 84000 Da detected by SDS-PAGE [Sopher 1993]
Cloning in Bos taurus: the gene encoding beta-mannosidase is localized to human chromosome 4 [Chen 1995]

Protein in Aspergillus awamori K4: studied in [Kurakake 2001]
Substrates and products in Aspergillus awamori K4: 4-O-beta-D-mannopyranosyl-D-mannopyranose + 1-propanol -> ? (transglycosylation reaction, 50% transfer ratio) [Kurakake 2001]; 4-O-beta-D-mannopyranosyl-D-mannopyranose + D-fructose -> ? (transglycosylation reaction, 72.3% transfer ratio) [Kurakake 2001]; 4-O-beta-D-mannopyranosyl-D-mannopyranose + D-galactose -> ? (transglycosylation reaction, 14.2% transfer ratio) [Kurakake 2001]; 4-O-beta-D-mannopyranosyl-D-mannopyranose + ethanol -> ? (transglycosylation reaction, 41.1% transfer ratio) [Kurakake 2001]; 4-O-beta-D-mannopyranosyl-D-mannopyranose + L-arabinose -> ? (transglycosylation reaction, 6.4% transfer ratio) [Kurakake 2001]

Protein in Anas sp.: studied in [Dzugan 2009]
Source tissue in Anas sp.: epididymis highest specific activities of both alpha-and beta-mannosidases [Dzugan 2009]; enzymic activities decrease significantly during the postbreeding resting season compared to the breeding season [Dzugan 2009]; seminal plasma [Dzugan 2009]; spermatozoon [Dzugan 2009]
Organism in Anas sp.: Pekin-type drake [Dzugan 2009]

Protein in Thermotoga maritima DSM 3109: TM_1624 (Q9X1V9) [Zhang 2009]
Substrates and products in Thermotoga maritima DSM 3109: 4-nitrophenyl beta-D-mannopyranoside + H2O -> 4-nitrophenol + beta-D-mannose [Zhang 2009]; mannobiose + H2O -> 2 D-mannopyranose (activity is 15% compared to the activity with 4-nitrophenyl beta-D-mannopyranoside) [Zhang 2009]; mannotetraose + H2O -> 4 D-mannopyranose (activity is 32% compared to the activity with 4-nitrophenyl beta-D-mannopyranoside) [Zhang 2009]; mannotriose + H2O -> 3 D-mannopyranose (activity is 47% compared to the activity with 4-nitrophenyl beta-D-mannopyranoside) [Zhang 2009]; the enzyme also exhibited transglycosidase activity when the reactionwas carried out with 10% (w/v) of mannobiose in the presence of alcohols or galactose [Zhang 2009]

References:
[Muramatsu 1967] Muramatsu, T.; Egami, F. alpha-Mannosidase and beta-mannosidase from the liver of Turbo cortunus: Purification, properties and application in carbohydrate research (1967), J. Biochem., 62, 700-709.
[Takegawa 1989] Takegawa, K.; Miki, S.; Osaka, F.; Jikibara, T.; Iwahara, S. Action of beta-mannosidases on O-beta-D-mannopyranosyl-(1->2)-D-mannose (1989), Agric. Biol. Chem., 53, 1179-1180.
[Akino 1988] Akino, T.; Nakamura, N.; Horikoshi, K. Characterization of beta-mannosidase of an alkalophilic Bacillus sp. (1988), Agric. Biol. Chem., 52, 1459-1464.
[Ouellette 1986] Ouellette, B.F.F.; Bewley, J.D. beta-Mannoside mannohydrolase and the mobilization of the endopsperm cell wall of lettuce seeds, cv. Grand rapids (1986), Planta, 169, 333-338.
[Leipprandt 1996] Leipprandt, J.R.; Kraemer, S.A.; Haithcock, B.E.; Chen, H.; Dyme, J.L.; Cavanagh, K.T.; Fridericic, K.H.; Jones, M.Z. Caprine beta-mannosidase: sequencing and characterization of the cDNA and identification of the molecular defect of caprine beta-mannosidosis (1996), Genomics, 37, 51-56.
[McCleary 1975] McCleary, B.V.; Matheson, N.K. Galactomannan structure and beta-mannanase and beta-mannosidase activity in germinating legume seeds (1975), Phytochemistry, 14, 1187-1194.
[LaBadie 1973] LaBadie, J.H.; Aronson, N.N. Lysosomal beta-D-mannosidase of rat liver (1973), Biochim. Biophys. Acta, 321, 603-614.
[Bartholomew 1973] Bartholomew, B.A.; Perry, A.L. The properties of synovial fluid beta-mannosidase activity (1973), Biochim. Biophys. Acta, 315, 123-127.
[Sugahara 1972] Sugahara, K.; Okumura, T.; Yamashina, I. Purification of beta-mannosidase from a snail, Achatina fulica, and its action on glycopeptides (1972), Biochim. Biophys. Acta, 268, 488-496.
[Sukeno 1972] Sukeno, T.; Tarentino, A.L.; Plummer, T.H.; Maley, F. Purification and properties of alpha-D- and beta-D-mannosidases from hen oviduct (1972), Biochemistry, 11, 1493-1501.
[Sopher 1993] Sopher, B.L.; Traviss, C.E.; Cavanagh, K.T.; Jones, M.Z.; Friderici, K.H. Bovine kidney beta-mannosidase: purification and characterization (1993), Biochem. J., 289, 343-347.
[McCarter 1994] McCarter, J.D.; Adam, M.J.; Hartman, N.G.; Withers, S.G. In vivo inhibition of beta-glucosidase and beta-mannosidase activity in rats by 2-deoxy-2-fluoro-beta-glucosyl fluorides and recovery of activity in vivo and in vitro (1994), Biochem. J., 301, 343-348.
[Chen 1995] Chen, H.; Leipprandt, J.R.; Traviss, C.E.; Sopher, B.L.; Jones, M.Z.; Cavanagh, K.T.; Friderici, K.H. Molecular cloning and characterization of bovine beta-mannosidase (1995), J. Biol. Chem., 270, 3841-3848.
[Oda 1996] Oda, Y.; Tonomura, K. Characterization of beta-mannanase and beta-mannosidase secreted from the yeast Trichosporon cutaneum JCM 2947 (1996), Lett. Appl. Microbiol., 22, 173-178.
[Gubitz 1996] Gubitz, G.M.; Hayn, M.; Sommerauer, M.; Steiner, W. Mannan-degrading enzymes from Sclerotium rolfsii: characterisation and synergism of two endo beta-mannanases and a beta-mannosidase (1996), Bioresour. Technol., 58, 127-135.
[Stoll 1999] Stoll, D.; Stalbrand, H.; Warren, R.A.J. Mannan-degrading enzymes from Cellulumonas fimi (1999), Appl. Environ. Microbiol., 65, 2598-2605.
[Stoll 2000] Stoll, D.; He, S.; Withers, S.G.; Warren, R.A. Identification of Glu-519 as the catalytic nucleophile in beta-mannosidase 2A from Cellulomonas fimi (2000), Biochem. J., 351, 833-838.
[Kurakake 2001] Kurakake, M.; Komaki, T. Production of beta-mannanase and beta-mannosidase from Aspergillus awamori K4 and their properties (2001), Curr. Microbiol., 42, 377-380.
[Mo 2003] Mo, B.; Bewley, J.D. The relationship between beta-mannosidase and endo-beta-mannanase activities in tomato seeds during and following germination: a comparison of seed populations and individual seeds (2003), J. Exp. Bot., 54, 2503-2510.
[Mo 2002] Mo, B.; Bewley, J.D. beta-Mannosidase (EC 3.2.1.25) activity during and following germination of tomato (Lycopersicon esculentum Mill.) seeds. Purification, cloning and characterization (2002), Planta, 215, 141-152.
[Droba 2005] Droba, M.; Droba, B.; B?edniak, D. Acid glycosidases from hen oviduct and egg albumen (2005), Comp. Biochem. Physiol. B, 142, 391-397.
[Andreotti 2005] Andreotti, G.; Giordano, A.; Tramice, A.; Mollo, E.; Trincone, A. Purification and characterization of a beta-D-mannosidase from the marine anaspidean Aplysia fasciata (2005), J. Biotechnol., 119, 26-35.
[Gomes 2007] Gomes, J.; Terler, K.; Kratzer, R.; Kainz, E.; Steiner, W. Production of thermostable beta-mannosidase by a strain of Thermoascus aurantiacus: Isolation, partial purification and characterization of the enzyme (2007), Enzyme Microb. Technol., 40, 969-975.
[Jacobson 2007] Jacobson, R.L.; Studentsky, L.; Schlein, Y. Glycolytic and chitinolytic activities of Phlebotomus papatasi (Diptera: Psychodidae) from diverse ecological habitats (2007), Folia Parasitol., 54, 301-309.
[Kanamasa 2007] Kanamasa, S.; Kawaguchi, T.; Takada, G.; Kajiwara, S.; Sumitani, J.; Arai, M. Development of an efficient production method for beta-mannosidase by the creation of an overexpression system in Aspergillus aculeatus (2007), Lett. Appl. Microbiol., 45, 142-147.
[Prendecka 2007] Prendecka, M.; Buczynska, A.; Rogalski, J. Purification and characterization of beta-mannosidases from white rot fungus Phlebia radiata (2007), Pol. J. Microbiol., 56, 139-147.
[Chen 2008] Chen, X.; Lu, W.; Cao, Y.; Li, D. Prokaryotic expression, purification and characterization of Aspergillus sulphureus beta-mannanase and site-directed mutagenesis of the catalytic residues (2008), Appl. Biochem. Biotechnol., 149, 139-144.
[Dzugan 2009] Dzugan, M.; Ksiazkiewicz, J. Activity of alpha- and beta-mannosidases in semen and reproductive organs of the drake (2009), Reprod. Biol., 9, 25-37.
[Araujo 1990b] Araujo, A.; Ward, O. Purification and some properties of the mannanases from Thielavia terrestris (1990), J. Ind. Microbiol., 6, 269-274 .
[Zhang 2009] Zhang, M.; Jiang, Z.; Li, L.; Katrolia, P. Biochemical characterization of a recombinant thermostable beta-mannosidase from Thermotoga maritima with transglycosidase activity (2009), J. Mol. Catal. B, 60, 119-124 .